2-Chloroethanol (cpd04133) in ModelSEED biochemistry

formula C2H5ClO, charge 0, mass 80.0; SMILES OCCCl; InChIKey SZIFAVKTNFCBPC-UHFFFAOYSA-N

Synonyms: 2-chloroethyl alcohol; Ethylene chlorohydrin; Glycol chlorohydrin; beta-chloroethanol; beta-chloroethyl alcohol

KEGG C06753; MetaCyc 2-CHLOROETHANOL; ChEBI 28200

Formed in:
- H2O + Dutch liquid <=> H+ + Cl- + 2-Chloroethanol (rxn03596, EC 3.8.1.5)
Consumed in:
- Pyrroloquinoline-quinone + 2-Chloroethanol <=> PQQH2 + 2-Chloroethanal (rxn03597, EC 1.1.2.8)
- 2-Chloroethanol + 2 Cytochrome cL <=> 2-Chloroethanal + 2 Reduced cytochrome cL (rxn15990, EC 1.1.2.7)
- 2-Chloroethanol + Acceptor <=> 2-Chloroethanal + Donor-H2 (rxn20211, EC 1.1.99.-)
- 2 Cytochrome c3+ + 2-Chloroethanol <=> 2 Cytochrome c2+ + 2-Chloroethanal (rxn39494)
- 2-Chloroethanol + 2 Cytochromes-CL-Ox <=> 2 H+ + 2-Chloroethanal + 2 Cytochromes-CL-Red (rxn45955)
- 2-Chloroethanol + 2 Fe(III)-[cytochrome c] <=> 2 H+ + 2-Chloroethanal + 2 Fe(II)-[cytochrome c] (rxn53995)